Reaction: sucrose + Nucleoside-Diphosphates = D-fructose + NDP-glucoses
Mass and charge balanced.
Compounds:
- sucrose (MNXM1104180; chebi:17992), C12H22O11, charge 0, SMILES OC[C@H]1O[C@@](CO)(O[C@H]2O[C@H](CO)[C@@H](O)[C@H](O)[C@H]2O)[C@@H](O)[C@@H]1O
- Nucleoside-Diphosphates (MNXM588202; seedM:cpd27685), C5H8O9P2*2, charge -2, SMILES [*][C@@H]1[C@H](O)[C@@H](COP(=O)([O-])OP(=O)([O-])O)O[C@H]1[*]
- D-fructose (MNXM1363862; chebi:37721), C6H12O6, charge 0, SMILES OC[C@H]1OC(O)(CO)[C@@H](O)[C@@H]1O
- NDP-glucoses (MNXM588050; seedM:cpd27653), C11H18O14P2*2, charge -2, SMILES [*][C@@H]1[C@H](O)[C@@H](COP(=O)([O-])OP(=O)([O-])O[C@@H]2O[C@H](CO)[C@@H](O)[C@H](O)[C@H]2O)O[C@H]1[*]

The same reaction in each source database:
- ModelSEED: C10906 + NDP-glucoses = Sucrose + Nucleoside-Diphosphates
- ModelSEED: D-Fructose + NDP-glucoses = Sucrose + Nucleoside-Diphosphates

Names: sucrose-UDP glucosyltransferase; NDP-glucose:D-fructose 2-alpha-D-glucosyltransferase; RXN-6222.c; UDPglucose-fructose glucosyltransferase; sucrose synthase; sucrose synthetase; sucrose-uridine diphosphate glucosyltransferase; uridine diphosphoglucose-fructose glucosyltransferase; RXN-6222.d
EC numbers: 2.4.1.13 (sucrose synthase)
Source identifiers: ModelSEED rxn24137, ModelSEED rxn28319, ModelSEED rxn46536
MetaNetX MNXR176903
